Candidate Homo sapiens genes, from OCR of the figure and alias matching: TKT, HLA-DRB1, GNE, MAL, PAH

Caption: Metabolic flux map of central carbon metabolism in cotyledons at early seed fill. Glycine max, var. Evans plants were grown in a growth chamber. Seeds were harvested at 21 DAF and cultured in medium containing 13C-sucrose until 26 DAF. Widths of flux arrows are drawn in proportion to relative fluxes; arrow directions indicate net flux. Each flux is represented by the metabolic reaction, with a superscript indicating subcellular localization (if known): c, cytosol; p, plastid; and m, mitochondrion. Oval fill colors: intracellular metabolites (white); "sink" metabolites such as proteinogenic amino acids or polysaccharides (gray); metabolites absorbed from/discharged into the medium (blue). A. Metabolic flux map. Flux arrow and name colors: glycolysis and sucrose metabolism (dark red); pentose phosphate pathway (pale blue); TCA cycle (orange); pyruvate dehydrogenase (purple-gray); anaplerotic reactions (mauve); glyoxylate shunt (green yellow); glucose metabolism, GABA shunt and related transmembrane fluxes (brown); fluxes towards synthesis of biomass (gray); all other transmembrane fluxes (black). B. Integration of metabolic flux with transcriptomics data. Flux arrow and font colors: reactions that have transcript support for encoded proteins predicted to be in the same subcellular localization as the reaction (dark green); transcripts for encoded proteins of undetermined subcellular location (light green); no transcript identified from the soybean genome and/or and no transcript on the Affymetrix soybean genome chip, and/or multi-step reactions (grey).
Paper: A systems biology approach toward understanding seed composition in soybean. Ling Li, et al. BMC Genomics. 2015;16(Suppl 3):S9-S9. PMC4331812, F5
Pathway figure: Metabolic flux map of central carbon metabolism in cotyledons at early seed fill
